Reaction: (2Z,6E)-farnesyl-diphosphate:isopentenyl-diphosphate farnesylcistransferase (adding 7 isopentenyl units)
KEGG reaction R09244

## Equation
2-cis,6-trans-Farnesyl diphosphate + 7 Isopentenyl diphosphate <=> trans,octacis-Decaprenyl diphosphate + 7 Diphosphate

## Compounds
  Diphosphate (C00013, H4P2O7)
  Isopentenyl diphosphate (C00129, C5H12O7P2)
  2-cis,6-trans-Farnesyl diphosphate (C16826, C15H28O7P2)
  trans,octacis-Decaprenyl diphosphate (C18321, C50H84O7P2)

## Pathways
  Terpenoid backbone biosynthesis (map00900)
  Biosynthesis of secondary metabolites (map01110)

## Enzymes
  trans,polycis-decaprenyl diphosphate synthase (EC 2.5.1.86)

## Orthologs
  trans,polycis-decaprenyl diphosphate synthase (K14215)

## Comment
  7-step reaction

## Cross-references
  RHEA: 47099
